Tetrahydrofolate interconversion in Mycoplasmoides gallisepticum (strain R(low / passage 15 / clone 2)) (Mycoplasma gallisepticum)

Class: One-carbon metabolism

Member: Bifunctional protein FolD, gene folD (MYCGA7140), UniProt Q7NAE4, EC 1.5.1.5, 3.5.4.9
  (6R)-5,10-methylene-5,6,7,8-tetrahydrofolate + NADP(+) = (6R)-5,10-methenyltetrahydrofolate + NADPH [RHEA:22812]
  (6R)-5,10-methenyltetrahydrofolate + H2O = (6R)-10-formyltetrahydrofolate + H(+) [RHEA:23700]
  Function: Catalyzes the oxidation of 5,10-methylenetetrahydrofolate to 5,10-methenyltetrahydrofolate and then the hydrolysis of 5,10-methenyltetrahydrofolate to 10-formyltetrahydrofolate.
  Evidence for the pathway: by sequence model
Member: Serine hydroxymethyltransferase, gene glyA (MYCGA2900), UniProt Q7NBH8, EC 2.1.2.1
  (6R)-5,10-methylene-5,6,7,8-tetrahydrofolate + glycine + H2O = (6S)-5,6,7,8-tetrahydrofolate + L-serine [RHEA:15481]
  Cofactors: pyridoxal 5'-phosphate
  Location: Cytoplasm
  Function: Catalyzes the reversible interconversion of serine and glycine with tetrahydrofolate (THF) serving as the one-carbon carrier. This reaction serves as the major source of one-carbon groups required for the biosynthesis of purines, thymidylate, methionine, and other important biomolecules. Also exhibits THF-independent aldolase activity toward beta-hydroxyamino acids, producing glycine and aldehydes, via a retro-aldol mechanism.
  Evidence for the pathway: by sequence model
